MNXR147610: nucleoside-triphosphate phosphatase

Reaction: H(+) (MNXM1) + a nucleoside diphosphate (MNXM735701) + phosphate (MNXM9) = a nucleoside triphosphate (MNXM729014) + H2O (WATER)
Mass and charge balanced.
EC numbers: 3.6.1.15 (nucleoside-triphosphate phosphatase)

The same reaction in each source database:
- MetaCyc NUCLEOSIDE-TRIPHOSPHATASE-RXN: H2O + a nucleoside triphosphate => phosphate + a nucleoside diphosphate + H+
